Curated chemical-gene interactions, Comparative Toxicogenomics Database
Organism: Homo sapiens

Interactions in context:
- the compound inhibits the reaction [L 708714 binds to ALOX5 protein] (PMID 7577949)

Compound: ICI D2138 (MeSH C075799)
